zinc finger and BTB domain-containing protein 43
KEGG ortholog K10514
Symbol: ZBTB43

[Functional classification]
- KEGG Orthology (KO) > Brite Hierarchies > Protein families: genetic information processing > Transcription factors
- KEGG Orthology (KO) > Brite Hierarchies > Protein families: genetic information processing > Ubiquitin system
- Transcription factors > Eukaryotic type > Zinc finger > Cys2His2 BTB-ZF factors
- Ubiquitin system > Ubiquitin ligases (E3) > Multi subunit type E3 > Cul3 complex > Adoptor and target recognizing subunit (BTB)

[Genes in model organisms]
- Homo sapiens (human): ZBTB43
- Mus musculus (house mouse): Zbtb43
- Rattus norvegicus (rat): Zbtb43
- Danio rerio (zebrafish): zbtb43

[References]
- Schoenen F and Wirth B. The zinc finger protein ZNF297B interacts with BDP1, a subunit of TFIIIB. Biol Chem 387:277-84 (2006) PMID:16542149
